Ortholog: NF-kappa-B inhibitor zeta
KEGG ortholog K14242
Symbol: NFKBIZ

## Pathways
- Transcriptional misregulation in cancer (map05202)

## Functional classification
- KEGG Orthology (KO) > Brite Hierarchies > Protein families: genetic information processing > Transcription factors
- KEGG Orthology (KO) > Brite Hierarchies > Protein families: genetic information processing > Chaperones and folding catalysts
- Transcription factors > Eukaryotic type > beta-Scaffold factors with minor groove contacts > RHR (Rel homology region) Ankyrin only
- Chaperones and folding catalysts > Other chaperones and cochaperones > Others

## Genes in model organisms
- Homo sapiens (human): NFKBIZ
- Mus musculus (house mouse): Nfkbiz
- Rattus norvegicus (rat): Nfkbiz
- Danio rerio (zebrafish): nfkbiz

## Cross-references
- GO: 0051059

## References
- Totzke G et al. A novel member of the IkappaB family, human IkappaB-zeta, inhibits transactivation of p65 and its DNA binding. J Biol Chem 281:12645-54 (2006) doi:10.1074/jbc.M511956200
- Yamazaki S et al. Stimulus-specific induction of a novel nuclear factor-kappaB regulator, IkappaB-zeta, via Toll/Interleukin-1 receptor is mediated by mRNA stabilization. J Biol Chem 280:1678-87 (2005) doi:10.1074/jbc.M409983200
- Muta T. IkappaB-zeta: an inducible regulator of nuclear factor-kappaB. Vitam Horm 74:301-16 (2006) doi:10.1016/S0083-6729(06)74012-2
